GTF3A (general transcription factor IIIA)
Signalling relations curated in SPIKE. Organism: Homo sapiens.

- Member of: RNA polymerase III:TFIIIB:TFIIIC:TFIIIA:Type 1 Ope (complex); TFIIIC:TFIIIA:Type I Promoter Complex (complex)
- Upstream: MYC activates (+) GTF3A by transcription regulation. MYC putative target genes [Zeller 2006, PMID 17093053]
- Interacts with: ABL1 [PMID 17474147]; RAB11FIP4 (IP) [PMID 16713569]; FYN [PMID 17474147]